9-cis-Retinoic acid (cpd11177) in ModelSEED biochemistry

formula C20H27O2, charge -1, mass 299.0; SMILES CC1=C(/C=C/C(C)=C\C=C\C(C)=C\C(=O)[O-])C(C)(C)CCC1; InChIKey SHGAZHPCJJPHSC-ZVCIMWCZSA-M

Synonyms: (2E,4E,6Z,8E)-3,7-dimethyl-9-(2,6,6-trimethyl-1-cyclohexen-1-yl)-2,4,6,8-nonatetraenoate; (9cis)-15-oxidoretinal; 9-cis-retinoate

KEGG C15493; MetaCyc CPD-13549; ChEBI 78630

Formed in:
- H2O + O2 + 9-cis-Retinal => H2O2 + H+ + 9-cis-Retinoic acid (rxn11895, EC 1.2.3.11)
- H2O + NAD + 9-cis-Retinal => NADH + 2 H+ + 9-cis-Retinoic acid (rxn11896, EC 1.2.1.36)
- O2 + 9-cis-Retinal + reduced [NADPH--hemoprotein reductase] <=> H2O + 2 H+ + 9-cis-Retinoic acid + oxidized [NADPH--hemoprotein reductase] (rxn55883)